# Transferred to 1.14.14.84
EC 1.14.99.28
Class: Oxidoreductases > Acting on paired donors, with incorporation or reduction of molecular oxygen > Miscellaneous

Comment:
* Transferred entry: linalool 8-monooxygenase. Now EC 1.14.14.84, linalool 8-monooxygenase

History:
* EC 1.14.99.28 created 1989, deleted 2012
